Curated chemical-gene interactions, Comparative Toxicogenomics Database (part 2 of 2)
Organism: Rattus norvegicus

- [diethyl phthalate co-treated with Diethylhexyl Phthalate co-treated with Dibutyl Phthalate co-treated with the compound co-treated with diisobutyl phthalate co-treated with butylbenzyl phthalate] results in decreased expression of NSG1 mRNA (PMID 31199487)
- [diethyl phthalate co-treated with Diethylhexyl Phthalate co-treated with Dibutyl Phthalate co-treated with the compound co-treated with diisobutyl phthalate co-treated with butylbenzyl phthalate] results in decreased expression of NSG2 mRNA (PMID 31199487)
- [diethyl phthalate co-treated with Diethylhexyl Phthalate co-treated with Dibutyl Phthalate co-treated with the compound co-treated with diisobutyl phthalate co-treated with butylbenzyl phthalate] results in decreased expression of OLFM1 mRNA (PMID 31199487)
- [diethyl phthalate co-treated with Diethylhexyl Phthalate co-treated with Dibutyl Phthalate co-treated with the compound co-treated with diisobutyl phthalate co-treated with butylbenzyl phthalate] results in decreased expression of PCP4 mRNA (PMID 31199487)
- [diethyl phthalate co-treated with Diethylhexyl Phthalate co-treated with Dibutyl Phthalate co-treated with the compound co-treated with diisobutyl phthalate co-treated with butylbenzyl phthalate] results in decreased expression of PLPPR3 mRNA (PMID 31199487)
- [diethyl phthalate co-treated with Diethylhexyl Phthalate co-treated with Dibutyl Phthalate co-treated with the compound co-treated with diisobutyl phthalate co-treated with butylbenzyl phthalate] results in decreased expression of PLS1 mRNA (PMID 31199487)
- [Dietary Fats co-treated with diethyl phthalate co-treated with Diethylhexyl Phthalate co-treated with Dibutyl Phthalate co-treated with the compound co-treated with diisobutyl phthalate co-treated with butylbenzyl phthalate] results in decreased expression of PPARG mRNA (PMID 30599393)
- [diethyl phthalate co-treated with Diethylhexyl Phthalate co-treated with Dibutyl Phthalate co-treated with the compound co-treated with diisobutyl phthalate co-treated with butylbenzyl phthalate] results in decreased expression of PPP2R2B mRNA (PMID 31199487)
- [diethyl phthalate co-treated with Diethylhexyl Phthalate co-treated with Dibutyl Phthalate co-treated with the compound co-treated with diisobutyl phthalate co-treated with butylbenzyl phthalate] results in decreased expression of PRIMA1 mRNA (PMID 31199487)
- [diethyl phthalate co-treated with Diethylhexyl Phthalate co-treated with Dibutyl Phthalate co-treated with the compound co-treated with diisobutyl phthalate co-treated with butylbenzyl phthalate] results in decreased expression of PRPH mRNA (PMID 31199487)
- [diethyl phthalate co-treated with Diethylhexyl Phthalate co-treated with Dibutyl Phthalate co-treated with the compound co-treated with diisobutyl phthalate co-treated with butylbenzyl phthalate] results in decreased expression of PTGES mRNA (PMID 31199487)
- [diethyl phthalate co-treated with Diethylhexyl Phthalate co-treated with Dibutyl Phthalate co-treated with the compound co-treated with diisobutyl phthalate co-treated with butylbenzyl phthalate] results in decreased expression of PTGR1 mRNA (PMID 31199487)
- [diethyl phthalate co-treated with Diethylhexyl Phthalate co-treated with Dibutyl Phthalate co-treated with the compound co-treated with diisobutyl phthalate co-treated with butylbenzyl phthalate] results in decreased expression of PTPRN mRNA (PMID 31199487)
- [diethyl phthalate co-treated with Diethylhexyl Phthalate co-treated with Dibutyl Phthalate co-treated with the compound co-treated with diisobutyl phthalate co-treated with butylbenzyl phthalate] results in decreased expression of QSOX1 mRNA (PMID 31199487)
- [diethyl phthalate co-treated with Diethylhexyl Phthalate co-treated with Dibutyl Phthalate co-treated with the compound co-treated with diisobutyl phthalate co-treated with butylbenzyl phthalate] results in decreased expression of RAB3B mRNA (PMID 31199487, 37690569)
- [diethyl phthalate co-treated with Diethylhexyl Phthalate co-treated with Dibutyl Phthalate co-treated with the compound co-treated with diisobutyl phthalate co-treated with butylbenzyl phthalate] results in decreased expression of RAB3B protein (PMID 37690569)
- [diethyl phthalate co-treated with Diethylhexyl Phthalate co-treated with Dibutyl Phthalate co-treated with the compound co-treated with diisobutyl phthalate co-treated with butylbenzyl phthalate] results in decreased expression of RAB6B mRNA (PMID 31199487, 37690569)
- [diethyl phthalate co-treated with Diethylhexyl Phthalate co-treated with Dibutyl Phthalate co-treated with the compound co-treated with diisobutyl phthalate co-treated with butylbenzyl phthalate] results in decreased expression of RAB6B protein (PMID 37690569)
- [diethyl phthalate co-treated with Diethylhexyl Phthalate co-treated with Dibutyl Phthalate co-treated with the compound co-treated with diisobutyl phthalate co-treated with butylbenzyl phthalate] results in decreased expression of RASSF4 mRNA (PMID 31199487)
- [diethyl phthalate co-treated with Diethylhexyl Phthalate co-treated with Dibutyl Phthalate co-treated with the compound co-treated with diisobutyl phthalate co-treated with butylbenzyl phthalate] results in decreased expression of RESP18 mRNA (PMID 31199487)
- [diethyl phthalate co-treated with Diethylhexyl Phthalate co-treated with Dibutyl Phthalate co-treated with the compound co-treated with diisobutyl phthalate co-treated with butylbenzyl phthalate] results in increased expression of RNF183 mRNA (PMID 31199487)
- [diethyl phthalate co-treated with Diethylhexyl Phthalate co-treated with Dibutyl Phthalate co-treated with the compound co-treated with diisobutyl phthalate co-treated with butylbenzyl phthalate] results in decreased expression of RTN1 mRNA (PMID 31199487)
- [diethyl phthalate co-treated with Diethylhexyl Phthalate co-treated with Dibutyl Phthalate co-treated with the compound co-treated with diisobutyl phthalate co-treated with butylbenzyl phthalate] results in decreased expression of RTN4R mRNA (PMID 31199487)
- [diethyl phthalate co-treated with Diethylhexyl Phthalate co-treated with Dibutyl Phthalate co-treated with the compound co-treated with butylbenzyl phthalate] results in increased expression of SCD mRNA (PMID 31240115)
- [diethyl phthalate co-treated with Diethylhexyl Phthalate co-treated with Dibutyl Phthalate co-treated with the compound co-treated with diisobutyl phthalate co-treated with butylbenzyl phthalate] results in decreased expression of SCG3 mRNA (PMID 31199487)
- [diethyl phthalate co-treated with Diethylhexyl Phthalate co-treated with Dibutyl Phthalate co-treated with the compound co-treated with diisobutyl phthalate co-treated with butylbenzyl phthalate] results in decreased expression of SCN3B mRNA (PMID 31199487)
- [diethyl phthalate co-treated with Diethylhexyl Phthalate co-treated with Dibutyl Phthalate co-treated with the compound co-treated with diisobutyl phthalate co-treated with butylbenzyl phthalate] results in decreased expression of SCRN1 mRNA (PMID 31199487)
- [diethyl phthalate co-treated with Diethylhexyl Phthalate co-treated with Dibutyl Phthalate co-treated with the compound co-treated with diisobutyl phthalate co-treated with butylbenzyl phthalate] results in decreased expression of SH3GL3 mRNA (PMID 31199487)
- [diethyl phthalate co-treated with Diethylhexyl Phthalate co-treated with Dibutyl Phthalate co-treated with the compound co-treated with diisobutyl phthalate co-treated with butylbenzyl phthalate] results in decreased expression of SH3TC2 mRNA (PMID 31199487)
- [diethyl phthalate co-treated with Diethylhexyl Phthalate co-treated with Dibutyl Phthalate co-treated with the compound co-treated with diisobutyl phthalate co-treated with butylbenzyl phthalate] results in decreased expression of SHC2 mRNA (PMID 31199487)
- [diethyl phthalate co-treated with Diethylhexyl Phthalate co-treated with Dibutyl Phthalate co-treated with the compound co-treated with diisobutyl phthalate co-treated with butylbenzyl phthalate] results in decreased expression of SLC13A2 mRNA (PMID 31199487)
- [Dietary Fats co-treated with diethyl phthalate co-treated with Diethylhexyl Phthalate co-treated with Dibutyl Phthalate co-treated with the compound co-treated with diisobutyl phthalate co-treated with butylbenzyl phthalate] results in increased expression of SLC27A4 mRNA (PMID 30599393)
- [diethyl phthalate co-treated with Diethylhexyl Phthalate co-treated with Dibutyl Phthalate co-treated with the compound co-treated with diisobutyl phthalate co-treated with butylbenzyl phthalate] results in decreased expression of SLC29A4 mRNA (PMID 31199487)
- [diethyl phthalate co-treated with Diethylhexyl Phthalate co-treated with Dibutyl Phthalate co-treated with the compound co-treated with diisobutyl phthalate co-treated with butylbenzyl phthalate] results in decreased expression of SLC5A7 mRNA (PMID 31199487)
- [diethyl phthalate co-treated with Diethylhexyl Phthalate co-treated with Dibutyl Phthalate co-treated with the compound co-treated with diisobutyl phthalate co-treated with butylbenzyl phthalate] results in decreased expression of SMIM24 mRNA (PMID 31199487)
- [diethyl phthalate co-treated with Diethylhexyl Phthalate co-treated with Dibutyl Phthalate co-treated with the compound co-treated with diisobutyl phthalate co-treated with butylbenzyl phthalate] results in decreased expression of SNHG11 mRNA (PMID 31199487)
- [diethyl phthalate co-treated with Diethylhexyl Phthalate co-treated with Dibutyl Phthalate co-treated with the compound co-treated with butylbenzyl phthalate] results in decreased expression of and affects the methylation of SREBF1 mRNA (PMID 31240115)
- [diethyl phthalate co-treated with Diethylhexyl Phthalate co-treated with Dibutyl Phthalate co-treated with the compound co-treated with butylbenzyl phthalate] results in increased expression of and results in increased methylation of SREBF2 mRNA (PMID 31240115)
- [diethyl phthalate co-treated with Diethylhexyl Phthalate co-treated with Dibutyl Phthalate co-treated with the compound co-treated with diisobutyl phthalate co-treated with butylbenzyl phthalate] results in increased expression of STAR mRNA (PMID 35762964)
- [diisobutyl phthalate co-treated with Dibutyl Phthalate co-treated with butylbenzyl phthalate co-treated with Diethylhexyl Phthalate co-treated with the compound] results in decreased expression of STAR mRNA (PMID 37788136)
- [diethyl phthalate co-treated with Diethylhexyl Phthalate co-treated with Dibutyl Phthalate co-treated with the compound co-treated with diisobutyl phthalate co-treated with butylbenzyl phthalate] results in decreased expression of STK32C mRNA (PMID 31199487)
- [diethyl phthalate co-treated with Diethylhexyl Phthalate co-treated with Dibutyl Phthalate co-treated with the compound co-treated with diisobutyl phthalate co-treated with butylbenzyl phthalate] results in decreased expression of STMN4 mRNA (PMID 31199487)
- [diethyl phthalate co-treated with Diethylhexyl Phthalate co-treated with Dibutyl Phthalate co-treated with the compound co-treated with diisobutyl phthalate co-treated with butylbenzyl phthalate] results in decreased expression of SYT11 mRNA (PMID 31199487)
- [diethyl phthalate co-treated with Diethylhexyl Phthalate co-treated with Dibutyl Phthalate co-treated with the compound co-treated with diisobutyl phthalate co-treated with butylbenzyl phthalate] results in decreased expression of SYT5 mRNA (PMID 31199487)
- [diethyl phthalate co-treated with Diethylhexyl Phthalate co-treated with Dibutyl Phthalate co-treated with the compound co-treated with diisobutyl phthalate co-treated with butylbenzyl phthalate] results in decreased expression of TBX2 mRNA (PMID 31199487)
- [diethyl phthalate co-treated with Diethylhexyl Phthalate co-treated with Dibutyl Phthalate co-treated with the compound co-treated with diisobutyl phthalate co-treated with butylbenzyl phthalate] results in decreased expression of TCF23 mRNA (PMID 31199487)
- [diethyl phthalate co-treated with Diethylhexyl Phthalate co-treated with Dibutyl Phthalate co-treated with the compound co-treated with diisobutyl phthalate co-treated with butylbenzyl phthalate] results in decreased expression of TCTE1 mRNA (PMID 31199487)
- [diethyl phthalate co-treated with Diethylhexyl Phthalate co-treated with Dibutyl Phthalate co-treated with the compound co-treated with diisobutyl phthalate co-treated with butylbenzyl phthalate] results in decreased expression of TMEFF2 mRNA (PMID 31199487)
- [diethyl phthalate co-treated with Diethylhexyl Phthalate co-treated with Dibutyl Phthalate co-treated with the compound co-treated with diisobutyl phthalate co-treated with butylbenzyl phthalate] results in decreased expression of TMEM130 mRNA (PMID 31199487)
- [diethyl phthalate co-treated with Diethylhexyl Phthalate co-treated with Dibutyl Phthalate co-treated with the compound co-treated with diisobutyl phthalate co-treated with butylbenzyl phthalate] results in decreased expression of TMEM35A mRNA (PMID 31199487)
- [diethyl phthalate co-treated with Diethylhexyl Phthalate co-treated with Dibutyl Phthalate co-treated with the compound co-treated with diisobutyl phthalate co-treated with butylbenzyl phthalate] results in decreased expression of TMEM63C mRNA (PMID 31199487)
- [diethyl phthalate co-treated with Diethylhexyl Phthalate co-treated with Dibutyl Phthalate co-treated with the compound co-treated with diisobutyl phthalate co-treated with butylbenzyl phthalate] results in decreased expression of TRPC6 mRNA (PMID 31199487)
- [diethyl phthalate co-treated with Diethylhexyl Phthalate co-treated with Dibutyl Phthalate co-treated with the compound co-treated with diisobutyl phthalate co-treated with butylbenzyl phthalate] results in decreased expression of TTYH1 mRNA (PMID 31199487)
- [diethyl phthalate co-treated with Diethylhexyl Phthalate co-treated with Dibutyl Phthalate co-treated with the compound co-treated with diisobutyl phthalate co-treated with butylbenzyl phthalate] affects the expression of TUBB2B protein (PMID 37690569)
- [diethyl phthalate co-treated with Diethylhexyl Phthalate co-treated with Dibutyl Phthalate co-treated with the compound co-treated with diisobutyl phthalate co-treated with butylbenzyl phthalate] results in decreased expression of TUBB2B mRNA (PMID 31199487, 37690569)
- [diethyl phthalate co-treated with Diethylhexyl Phthalate co-treated with Dibutyl Phthalate co-treated with the compound co-treated with diisobutyl phthalate co-treated with butylbenzyl phthalate] affects the expression of TUBB3 protein (PMID 37690569)
- [diethyl phthalate co-treated with Diethylhexyl Phthalate co-treated with Dibutyl Phthalate co-treated with the compound co-treated with diisobutyl phthalate co-treated with butylbenzyl phthalate] results in decreased expression of TUBB3 mRNA (PMID 31199487)
- [diethyl phthalate co-treated with Diethylhexyl Phthalate co-treated with Dibutyl Phthalate co-treated with the compound co-treated with diisobutyl phthalate co-treated with butylbenzyl phthalate] affects the expression of TUBB4A protein (PMID 37690569)
- [diethyl phthalate co-treated with Diethylhexyl Phthalate co-treated with Dibutyl Phthalate co-treated with the compound co-treated with diisobutyl phthalate co-treated with butylbenzyl phthalate] results in decreased expression of TUBB4A mRNA (PMID 31199487, 37690569)
- [diethyl phthalate co-treated with Diethylhexyl Phthalate co-treated with Dibutyl Phthalate co-treated with the compound co-treated with diisobutyl phthalate co-treated with butylbenzyl phthalate] results in decreased expression of UBASH3B mRNA (PMID 31199487)
- [diethyl phthalate co-treated with Diethylhexyl Phthalate co-treated with Dibutyl Phthalate co-treated with the compound co-treated with diisobutyl phthalate co-treated with butylbenzyl phthalate] results in decreased expression of UBXN11 mRNA (PMID 31199487, 37690569)
- [diethyl phthalate co-treated with Diethylhexyl Phthalate co-treated with Dibutyl Phthalate co-treated with the compound co-treated with diisobutyl phthalate co-treated with butylbenzyl phthalate] results in decreased expression of WNT6 mRNA (PMID 31199487)
- [diethyl phthalate co-treated with Diethylhexyl Phthalate co-treated with Dibutyl Phthalate co-treated with the compound co-treated with diisobutyl phthalate co-treated with butylbenzyl phthalate] results in decreased expression of WNT9B mRNA (PMID 31199487)
- [diethyl phthalate co-treated with Diethylhexyl Phthalate co-treated with Dibutyl Phthalate co-treated with the compound co-treated with diisobutyl phthalate co-treated with butylbenzyl phthalate] results in decreased expression of WT1 mRNA (PMID 31199487)
- [diethyl phthalate co-treated with Diethylhexyl Phthalate co-treated with Dibutyl Phthalate co-treated with the compound co-treated with diisobutyl phthalate co-treated with butylbenzyl phthalate] results in decreased expression of ZCCHC12 mRNA (PMID 31199487)
- [diethyl phthalate co-treated with Diethylhexyl Phthalate co-treated with Dibutyl Phthalate co-treated with the compound co-treated with diisobutyl phthalate co-treated with butylbenzyl phthalate] results in increased expression of ZFAT mRNA (PMID 31199487)
- [diethyl phthalate co-treated with Diethylhexyl Phthalate co-treated with Dibutyl Phthalate co-treated with the compound co-treated with diisobutyl phthalate co-treated with butylbenzyl phthalate] results in decreased expression of ZP2 mRNA (PMID 31199487)

Effects on cell and tissue processes:
- [Diethylhexyl Phthalate co-treated with diethyl phthalate co-treated with diisobutyl phthalate co-treated with butylbenzyl phthalate co-treated with the compound co-treated with Dibutyl Phthalate] results in increased cell population proliferation, in Mammary Glands, Animal, Epithelial Cells (PMID 34428494)
- [diisobutyl phthalate co-treated with Dibutyl Phthalate co-treated with butylbenzyl phthalate co-treated with Diethylhexyl Phthalate co-treated with the compound] affects developmental process involved in reproduction (PMID 37788136)
- the compound affects development of primary male sexual characteristics, in Body Regions, Penis (PMID 36921846)
- the compound affects development of primary male sexual characteristics, in Body Regions (PMID 36921846)
- the compound affects development of primary male sexual characteristics, in Testis (PMID 36921846)
- the compound affects development of primary male sexual characteristics, in Epididymis (PMID 36921846)
- [the compound affects development of primary male sexual characteristics] which affects epididymis development, in Epididymis (PMID 36921846)
- [the compound affects development of primary male sexual characteristics] which affects prostate gland development, in Prostate (PMID 36921846)
- [the compound affects development of primary male sexual characteristics] which affects seminal vesicle development, in Seminal Vesicles (PMID 36921846)
- [diisobutyl phthalate co-treated with Dibutyl Phthalate co-treated with butylbenzyl phthalate co-treated with Diethylhexyl Phthalate co-treated with the compound] affects germ cell development, in Embryo, Mammalian, Testis (PMID 37788136)
- the compound affects male gonad development, in Testis (PMID 25445723, 36921846)
- [[diisobutyl phthalate co-treated with Dibutyl Phthalate co-treated with butylbenzyl phthalate co-treated with Diethylhexyl Phthalate co-treated with the compound] results in increased negative regulation of testosterone biosynthetic process] which results in decreased abundance of Testosterone, in Embryo, Mammalian, Testis (PMID 37788136)
- [diisobutyl phthalate co-treated with Dibutyl Phthalate co-treated with butylbenzyl phthalate co-treated with Diethylhexyl Phthalate co-treated with the compound] affects nipple development, in Mammary Glands, Animal (PMID 37788136)
- the compound results in increased nipple morphogenesis, in Nipples (PMID 36921846)
- [diethyl phthalate co-treated with Diethylhexyl Phthalate co-treated with Dibutyl Phthalate co-treated with the compound co-treated with diisobutyl phthalate co-treated with butylbenzyl phthalate] results in decreased ovarian follicle development, in Ovarian Follicle (PMID 35762964)
- [diethyl phthalate co-treated with Diethylhexyl Phthalate co-treated with Dibutyl Phthalate co-treated with the compound co-treated with diisobutyl phthalate co-treated with butylbenzyl phthalate] results in increased positive regulation of inflammatory response, in Prostate (PMID 31199487)
- [diethyl phthalate co-treated with Diethylhexyl Phthalate co-treated with Dibutyl Phthalate co-treated with the compound co-treated with diisobutyl phthalate co-treated with butylbenzyl phthalate] results in decreased prostate gland morphogenesis, in Prostate (PMID 31199487)
- [diisobutyl phthalate co-treated with Dibutyl Phthalate co-treated with butylbenzyl phthalate co-treated with Diethylhexyl Phthalate co-treated with the compound] results in decreased reproductive system development, in Genitalia (PMID 37788136)
- [Methylnitrosourea results in increased response to chemical] results in increased susceptibility to [Diethylhexyl Phthalate co-treated with diethyl phthalate co-treated with Dibutyl Phthalate co-treated with diisobutyl phthalate co-treated with butylbenzyl phthalate co-treated with the compound], in Mammary Glands, Animal (PMID 34428494)
- [diethyl phthalate co-treated with Diethylhexyl Phthalate co-treated with Dibutyl Phthalate co-treated with the compound co-treated with diisobutyl phthalate co-treated with butylbenzyl phthalate] results in decreased steroid biosynthetic process, in Blood (PMID 35762964)
- the compound affects testosterone biosynthetic process, in Fetus, Testis (PMID 33983380)
- the compound affects testosterone biosynthetic process, in Testis (PMID 36921846)
- [the compound affects testosterone biosynthetic process] which results in decreased abundance of Testosterone, in Fetus, Testis (PMID 33983380)
- [the compound affects testosterone biosynthetic process] which results in decreased abundance of Testosterone, in Testis (PMID 36921846)
- [diethyl phthalate co-treated with Diethylhexyl Phthalate co-treated with Dibutyl Phthalate co-treated with the compound co-treated with diisobutyl phthalate co-treated with butylbenzyl phthalate] results in decreased testosterone secretion, in Plasma (PMID 31199487)

Compound: diisononyl phthalate (MeSH C012125)
